MNXR197577: UDP-alpha-D-glucose:cyanidin-3-O-(6-O-p-coumaroyl)glucoside 5-O-glucosyltransferase

Reaction: UDP + Cyanidin 3-O-(6-O-para-coumaroyl)glucoside-5-O-glucoside + H(+) = UDP-alpha-D-glucose + cyanidin 3-O-(6-O-(E)-4-coumaroyl-beta-D-glucoside)
Mass and charge balanced.
EC numbers: 2.4.1; 2.4.1.298 (anthocyanidin 3-O-glucoside 5-O-glucosyltransferase)

The same reaction in each source database:
- KEGG R06547 (UDP-alpha-D-glucose:cyanidin-3-O-(6-O-p-coumaroyl)glucoside 5-O-glucosyltransferase): Cyanidin 3-O-(6-O-p-coumaroyl)glucoside + UDP-glucose <=> Cyanidin 3-O-(6-O-p-coumaroyl)glucoside-5-O-glucoside + UDP
- MetaCyc RXN-8205: UDP-alpha-D-glucose + cyanidin 3-O-[6-O-(4-coumaroyl)]-beta-D-glucoside => shisonin + UDP
